Pathway: pentose phosphate pathway
Organism: Neisseria gonorrhoeae (strain NCCP11945)

Class: Carbohydrate degradation

Sub-pathway: D-ribose 5-phosphate from D-ribulose 5-phosphate (non-oxidative stage)
Step 1 of 1: Ribose-5-phosphate isomerase A, gene rpiA (NGK_0826), UniProt B4RL16, EC 5.3.1.6
  aldehydo-D-ribose 5-phosphate = D-ribulose 5-phosphate [RHEA:14657]
  Function: Catalyzes the reversible conversion of ribose-5-phosphate to ribulose 5-phosphate.
  Evidence for the pathway: by sequence model

Sub-pathway: D-glyceraldehyde 3-phosphate and beta-D-fructose 6-phosphate from D-ribose 5-phosphate and D-xylulose 5-phosphate (non-oxidative stage)
Step 2 of 3: Transaldolase, gene tal (NGK_1913), UniProt B4RJ66, EC 2.2.1.2
  D-sedoheptulose 7-phosphate + D-glyceraldehyde 3-phosphate = D-erythrose 4-phosphate + beta-D-fructose 6-phosphate [RHEA:17053]
  Location: Cytoplasm
  Evidence for the pathway: by sequence model
